UDP-N-acetylmuramoyl-pentapeptide biosynthesis III (meso-diaminopimelate containing) (MetaCyc pathway; reactions matched in BKMS-react)

- UDP-N-acetylmuramoyl-L-alanyl-D-glutamate-2,6-diaminopimelate ligase (EC 6.3.2.13) [Escherichia coli K-12 murE; Bacillus subtilis subsp. subtilis str. 168 murE]: ATP + UDP-N-acetyl-alpha-D-muramoyl-L-alanyl-D-glutamate + meso-2,6-diaminoheptanedioate = ADP + phosphate + UDP-N-acetyl-alpha-D-muramoyl-L-alanyl-gamma-D-glutamyl-meso-2,6-diaminoheptanedioate
   note: natural substrates
   ids: KEGG R02788; MetaCyc UDP-NACMURALGLDAPLIG-RXN; SABIO-RK 2662; BRENDA BR105,BS369028
- D-alanine-(R)-lactate ligase (EC 6.1.2.1); D-alanine-D-serine ligase (EC 6.3.2.35); D-Alanine-D-alanine ligase (EC 6.3.2.4) [Escherichia coli K-12 ddlA, ddlB; Bacillus subtilis subsp. subtilis str. 168 ddl]: ATP + 2 D-alanine = ADP + phosphate + D-alanyl-D-alanine
   note: natural substrates
   ids: KEGG R01150; MetaCyc DALADALALIG-RXN; SABIO-RK 1391; BRENDA BR120
- UDP-N-acetylmuramate-L-alanine ligase (EC 6.3.2.8) [Escherichia coli K-12 murC; Bacillus subtilis subsp. subtilis str. 168 murC]; murein peptide ligase (EC 6.3.2.B2): ATP + UDP-N-acetyl-alpha-D-muramate + L-alanine = ADP + phosphate + UDP-N-acetyl-alpha-D-muramoyl-L-alanine
   note: natural substrates
   ids: KEGG R03193; MetaCyc UDP-NACMUR-ALA-LIG-RXN; SABIO-RK 3022; BRENDA BR124
- UDP-N-acetylmuramate dehydrogenase (EC 1.3.1.98) [Escherichia coli K-12 murB; Bacillus subtilis subsp. subtilis str. 168 murB]: UDP-N-acetyl-alpha-D-muramate + NADP+ = UDP-N-acetyl-3-O-(1-carboxyvinyl)-alpha-D-glucosamine + NADPH + H+
   note: NAD+ (see R03191); natural substrates
   ids: KEGG R03192; MetaCyc UDPNACETYLMURAMATEDEHYDROG-RXN; SABIO-RK 3021; BRENDA BR29223
- UDP-N-acetylglucosamine 1-carboxyvinyltransferase (EC 2.5.1.7) [Escherichia coli K-12 murA; Bacillus subtilis subsp. subtilis str. 168 murAA, murAB]: phosphoenolpyruvate + UDP-N-acetyl-alpha-D-glucosamine = phosphate + UDP-N-acetyl-3-O-(1-carboxyvinyl)-alpha-D-glucosamine
   note: natural substrates
   ids: KEGG R00660; MetaCyc UDPNACETYLGLUCOSAMENOLPYRTRANS-RXN; SABIO-RK 1042; BRENDA BR47474
- UDP-N-acetylmuramoyl-L-alanine-L-glutamate ligase (EC 6.3.2.53): ATP + UDP-N-acetyl-alpha-D-muramoyl-L-alanine + L-glutamate = ADP + phosphate + UDP-N-acetyl-alpha-D-muramoyl-L-alanyl-L-glutamate
   note: natural substrates
   ids: MetaCyc RXN-19251; BRENDA BR52619
- UDP-N-acetylmuramoyl-tripeptide-D-alanyl-D-alanine ligase (EC 6.3.2.10) [Escherichia coli K-12 murF; Bacillus subtilis subsp. subtilis str. 168 murF]: ATP + UDP-N-acetylmuramoyl-L-alanyl-gamma-D-glutamyl-meso-2,6-diaminopimelate + D-Alanyl-D-alanine <=> ADP + Orthophosphate + UDP-N-acetylmuramoyl-L-alanyl-D-glutamyl-6-carboxy-L-lysyl-D-alanyl-D-alanine
   note: natural substrates
   ids: KEGG R04617; MetaCyc UDP-NACMURALGLDAPAALIG-RXN; SABIO-RK 4284
- UDP-N-acetyl-alpha-D-muramoyl-L-alanyl-L-glutamate epimerase (EC 5.1.1.23): ATP + UDP-N-acetyl-alpha-D-muramoyl-L-alanyl-L-glutamate + H2O = AMP + diphosphate + UDP-N-acetyl-alpha-D-muramoyl-L-alanyl-D-glutamate
   note: natural substrates
   ids: MetaCyc RXN-19252; BRENDA BR52451
Gene names in square brackets are Swiss-Prot proteins with that EC number.